2-Fluorobenzoate (cpd01575) in ModelSEED biochemistry

formula C7H4FO2, charge -1, mass 139.0; SMILES O=C([O-])c1ccccc1F; InChIKey NSTREUWFTAOOKS-UHFFFAOYSA-M

Synonyms: 2-Fluorobenzoic acid

KEGG C02359; MetaCyc 2-FLUOROBENZOATE

Consumed in:
- NADH + O2 + H+ + 2-Fluorobenzoate => NAD + 2-Fluorocyclohexadiene-cis,cis-1,2-diol-1-carboxylate (rxn07889, EC 1.14.12.10)
- NADH + O2 + H+ + 2-Fluorobenzoate => NAD + 6-Fluorocyclohexadiene-cis,cis-1,2-diol-1-carboxylate (rxn07890, EC 1.14.12.10)
- NADH + O2 + H+ + 2-Fluorobenzoate <=> NAD + CO2 + Catechol + F- (rxn20916, EC 1.14.12.13)